ATF4 activates genes in response to endoplasmic reticulum stress

Organism: Homo sapiens
Source: Reactome R-HSA-380994; GO: PERK-mediated unfolded protein response (GO:0036499)

ATF4 is a transcription factor and activates expression of IL-8, MCP1, IGFBP-1, CHOP, HERP1 and ATF3.
PMID: 18426796, 16687408, 14630918, 14742429, 16912112, 18840095, 20022965, 16931790

Parent pathway: PERK regulates gene expression

Steps (the source gives no order):

Step 1: Expression of ATF3
ATF3 gene → ATF3
Location: nucleoplasm
Activated by: ATF4:ATF3 gene
The ATF3 gene is transcribed to yield mRNA and the mRNA is translated to yield protein (Chen et al. 2004, Pan et al. 2007, Lee et al. 2008, Armstrong et al. 2010, Sikalidis et al. 2011, Fu and Kilberg 2013, Lee et al. 2013, Hayner et al. 2018). Transcription of ATF3 is enhanced in response to amino acid deficiency (Chen et al. 2004, Pan et al. 2007, Lee et al. 2008, Sikaldis et al. 2011, Fu and Kilberg 2013, Hayner et al. 2018). ATF4 binds a CEBP-ATF response element (CARE) and an additional upstream element in the promoter of the ATF3 gene, resulting in enhanced transcription (Pan et al. 2007, Armstrong et al. 2010, Fu and Kilberg 2013, Lee et al. 2013, Hayner et al. 2018, and inferred from mouse homologs). CEBPB and ATF3 bind later and correlate with reduced expression of ATF4 (Pan et al. 2007)
Where:
  ATF4:ATF3 gene = complex of ATF3 gene, ATF4
PMID: 20361218, 15385533, 16989641, 22819556, 18285520, 29413899, 23269699, 20022965
Follows, from another pathway: Translation of ATF4 (in Response of EIF2AK1 (HRI) to heme deficiency); ATF4 binds the ATF3 gene (in Response of EIF2AK4 (GCN2) to amino acid deficiency)
Leads on, in another pathway, to: ATF3 binding to CD274 gene (in Regulation of PD-L1(CD274) transcription)

Step 2: Expression of ASNS (Asparagine Synthetase)
ASNS gene [nucleoplasm] → ASNS [cytosol]
Activated by: ATF4:CEBPB,CEBPG:ASNS gene [nucleoplasm]
The Asparagine Synthetase (ASNS) gene is transcribed to yield mRNA and the mRNA is translated to yield protein (Chen et al. 2004, Lee et al. 2008, Gjymishka et al. 2009, Sikalidis et al. 2011, Balasubramanian et al. 2013, inferred from the mouse homolog). Transcription of ASNS is activated by the unfolded protein response (Gjymishka et al. 2009), amino acid deficiency (Chen et al. 2004, Lee et al. 2008, Sikalidis et al. 2011, Balasubramanian et al. 2013, inferred from the mouse homolog), and heme deficiency (inferred from the mouse homolog).
Where:
  ATF4:CEBPB,CEBPG:ASNS gene = complex of ASNS gene, ATF4:CEBPB,CEBPG
  ATF4:CEBPB,CEBPG = complex of ATF4, CEBPB,CEBPG
  CEBPB,CEBPG = any of CEBPB, CEBPG
PMID: 20361218, 22978410, 15385533, 18285520, 18840095
Follows, from another pathway: Translation of ATF4 (in Response of EIF2AK1 (HRI) to heme deficiency); ATF4 and CEBPB,CEBPG bind the ASNS gene (in Response of EIF2AK1 (HRI) to heme deficiency)

Step 3: Expression of HERPUD
HERPUD1 gene [nucleoplasm] → HERPUD1 [endoplasmic reticulum membrane]
Activated by: ATF4 [nucleoplasm]
The HERPUD gene is transcribed to yield mRNA and the mRNA is translated to yield protein.
PMID: 14742429
Follows, from another pathway: Translation of ATF4 (in Response of EIF2AK1 (HRI) to heme deficiency)

Step 4: Expression of IL-8
IL8 gene (CXCL8) [nucleoplasm] → IL8 (CXCL8) [extracellular region]
Activated by: ATF4 [nucleoplasm]
Inhibitors (-): KSRP:mRNA Degradation Complex [cytosol]
The IL-8 gene is transcribed to yield mRNA which is translated to yield protein.
KSRP binds an AU-rich element in the mRNA encoding IL-8 and destabilizes the mRNA.
Where:
  KSRP:mRNA Degradation Complex = complex of DCP2, PARN, KSRP:mRNA Complex, Exosome Complex
  KSRP:mRNA Complex = complex of KSRP (KHSRP), mRNA Transcript Targeted by KSRP
  Exosome Complex = complex of DIS3, EXOSC3, EXOSC2, EXOSC1, Exosome Ring Hexamer
  Exosome Ring Hexamer = complex of EXOSC6, EXOSC4, EXOSC7, EXOSC5, EXOSC8(1-276), EXOSC9
PMID: 3260265, 2664463, 2663993, 16912112, 16931790
Follows, from another pathway: Translation of ATF4 (in Response of EIF2AK1 (HRI) to heme deficiency)

Step 5: Expression of IGFBP1
IGFPB1 gene (IGFBP1) [nucleoplasm] → IGFBP1 [extracellular region]
Activated by: ATF4 [nucleoplasm]
The IGFBP1 gene is transcribed to yield mRNA and the mRNA is translated to yield protein.
PMID: 16687408
Follows, from another pathway: Translation of ATF4 (in Response of EIF2AK1 (HRI) to heme deficiency)

Step 6: Expression of DDIT3 (CHOP, GADD153) in response to unfolded protein
DDIT3 gene → DDIT3
Location: nucleoplasm
Activated by: ATF6(1-380) | ATF4 | NF-Y
The DDIT3 (CHOP) gene is transcribed to yield mRNA and the mRNA is translated to yield protein (Bartlett et al. 1992, Carlson et al. 1993, Bruhat et al. 1997, Yoshida et al. 2000, Lee et al. 2008, Sikalidis et al. 2011). In response to amino acid starvation, transcription of DDIT3 s enhanced by ATF4 and phosphorylated ATF2 (Bruhat et al. 2000, Averous et al. 2004, Bruhat et al. 2007). In mouse, expression of Ddit3 is activated by DNA damage and by NF-Y and Atf4 in response to endoplasmic reticulum stress.
Where:
  NF-Y = complex of NFYC, NFYA, NFYB
PMID: 10958673, 22802018
Follows, from another pathway: Translation of ATF4 (in Response of EIF2AK1 (HRI) to heme deficiency); ATF6 (ATF6-alpha) translocates from the cytosol to the nucleus (in ATF6 (ATF6-alpha) activates chaperones)

Step 7: Expression of CCL2
CCL2 gene [nucleoplasm] → CCL2 [extracellular region]
Activated by: ATF4 [nucleoplasm]
The CCL2 gene is transcribed to yield mRNA and the mRNA is translated to yield protein.
PMID: 16931790
Follows, from another pathway: Translation of ATF4 (in Response of EIF2AK1 (HRI) to heme deficiency)

Participating genes (27): ASNS, ATF3, ATF4, ATF6, CCL2, CEBPB, CEBPG, CXCL8, DCP2, DDIT3, DIS3, EXOSC1, EXOSC2, EXOSC3, EXOSC4, EXOSC5, EXOSC6, EXOSC7, EXOSC8, EXOSC9, HERPUD1, IGFBP1, KHSRP, NFYA, NFYB, NFYC, PARN